Organism: Homo sapiens
Source: OmniPath curated transcription factor targets

Targets, with the resources that list them (1):
- CDKN2A (cyclin dependent kinase inhibitor 2A): CollecTRI, HTRI, HTRIdb; PMID 19340300

Transcription factor: ZSCAN9 (zinc finger and SCAN domain containing 9)
